Cxxc5: innate immunity interactions
Curated in InnateDB. Organism: Mus musculus.

- Cxxc5 interacts with Tal1 (physical association; Cxxc5 dna). chromatin immunoprecipitation assay, hematopoietic progenitor cell, hematopoietic cell line, PMID 19346495